MNXR200214: reaction in the MetaNetX namespace

Reaction: 7beta-hydroxycucurbitadienol + an oxidized flavin + H2O = cucurbitadienol + a reduced flavin + O2
Not balanced or not checked.
Compounds:
- 7beta-hydroxycucurbitadienol (MNXM1559983; metacycM:CPD-26270), C30H50O2, charge 0, SMILES CC(C)=CCC[C@@H](C)[C@H]1CC[C@@]2(C)[C@@H]3[C@@H](O)C=C4[C@@H](CC[C@H](O)C4(C)C)[C@]3(C)CC[C@]12C
- an oxidized flavin (MNXM729100; chebi:60531), C12H8N4O2*, charge -1, SMILES [*]N1C2=CC(C)=C(C)C=C2N=C2C(=O)[N-]C(=O)N=C21
- H2O (WATER; mnx:WATER), H2O, charge 0, SMILES [H]O[H]
- cucurbitadienol (MNXM5105; chebi:62456), C30H50O, charge 0, SMILES CC(C)=CCC[C@@H](C)[C@H]1CC[C@@]2(C)[C@@H]3CC=C4[C@@H](CC[C@H](O)C4(C)C)[C@]3(C)CC[C@]12C
- a reduced flavin (MNXM728238; chebi:62787), C12H11N4O2*, charge 0, SMILES [*]N1C2=CC(C)=C(C)C=C2NC2=C1NC(=O)NC2=O
- O2 (MNXM735438; chebi:15379), O2, charge 0, SMILES O=O
EC numbers: 1.14.14

The same reaction in each source database:
- MetaCyc RXN-23698: cucurbitadienol + a reduced [NADPH-hemoprotein reductase] + dioxygen => 7beta-hydroxycucurbitadienol + an oxidized [NADPH-hemoprotein reductase] + H2O
